Target: ALDH3A2
Organism: Homo sapiens
Identifier: P51648
Protein name: Aldehyde dehydrogenase family 3 member A2

Regulation collected from pathway and interaction resources:
- CUL1+RBX1+SKP1 complex inhibits ALDH3A2 [SIGNOR; PMID 26124079]
- FBXL12 (F-box/LRR-repeat protein 12) inhibits ALDH3A2 [SIGNOR; PMID 26124079]
- AR (Androgen receptor) regulates transcription of ALDH3A2 [HTRIdb; PMID 20610535]
- CTNNB1 (Catenin beta-1) induces transcription of ALDH3A2 [TFactS; PMID 12782598]

Intercellular roles and location: intracellular, transmembrane, transmembrane predicted